Reaction: 17-(4-hydroxyphenyl)heptadecanoyl-[4-hydroxyphenylalkanoate synthase] (MNXM1090506) + 8 CO2 (MNXM13) + 16 NADP(+) (MNXM5) + 8 CoA (MNXM727276) + 8 H2O (WATER) = 4-hydroxyphenyl-[4-hydroxyphenylalkanoate synthase] (MNXM1090794) + 8 malonyl-CoA (MNXM1106093) + 16 NADPH (MNXM738702)
Not balanced or not checked.

The same reaction in each source database:
- Rhea: 4-hydroxyphenyl-[4-hydroxyphenylalkanoate synthase] + 8 malonyl-CoA + 16 NADPH + 24 H(+) = 17-(4-hydroxyphenyl)heptadecanoyl-[4-hydroxyphenylalkanoate synthase] + 8 CO2 + 16 NADP(+) + 8 CoA + 8 H2O

Names: (4-hydroxyphenyl)alkanoate synthase
EC numbers: 2.3.1.261 ((4-hydroxyphenyl)alkanoate synthase)
Source identifiers: Rhea 50464
MetaNetX MNXR169509
